OR14A2 (Homo sapiens): relations recorded in Comparative Toxicogenomics Database

OR14A2 is affected by sodium arsenite [PMID 29301061].